Reaction: O2 + Reduced flavoprotein + Testosterone <-> H2O + Oxidized flavoprotein + 7alpha-Hydroxytestosterone (SABIO-RK)
Pathways: Steroid hormone biosynthesis
KEGG Reaction: R02503